kirrel1b (ZFIN:ZDB-GENE-070912-173)
Organism: Danio rerio
Type: Gene Ontology causal activity model

Annotated activities:
- kirrel1b acts causally upstream of or within podocyte development [mutant phenotype: PMID 20233749]
- kirrel1b acts causally upstream of or within glomerular basement membrane development [mutant phenotype: PMID 20233749]
- kirrel1b acts causally upstream of or within pronephric duct development [mutant phenotype: PMID 20233749]